Regulon: NtrC regulon
Organism: Oceanicola batsensis HTCC2597
Source: RegPrecise 3
Regulator type: Transcription factor
Regulation mode: activator (repressor)
Size: 21 genes in 4 operons
Method: comparative genomics reconstruction; positions are relative to the first gene's start codon
Biological process: Nitrogen assimilation
Effector: Phosphorylated NtrB, signal histidine kinase
Regulator family: Fis
Regulator locus tag: OB2597_03107
Regulog: NtrC - Rhodobacterales

Regulated operons:
Operon nifR3-ntrB-ntrC-ntrY-ntrX
  Sites: TGTTCAAAATTTAGGCA at -108 (score 4.6); TGCACAAGGTTTAGGCA at -16 (score 4.8)
  nifR3 (OB2597_03097): Predicted oxidoreductase, FAD binding
  ntrB (OB2597_03102): Nitrogen regulation protein NR(II) (EC 2.7.3.-)
  ntrC (OB2597_03107): Nitrogen regulation protein NR(I), Fis family
  ntrY (OB2597_03112): Nitrogen regulation protein NtrY, sensor kinase (EC 2.7.3.-)
  ntrX (OB2597_03117): Nitrogen assimilation transcriptional regulator NtrX, Fis family
Operon urtA-urtB-urtB-urtD-urtE
  Sites: TGCCTGTTTCTTGGGCT at -321 (score 3.9); TGCCCAAAAACTGATCA at -280 (score 4.2)
  urtA (OB2597_15036): Urea ABC transporter, substrate-binding component
  urtB (OB2597_15041): Urea ABC transporter, permease component 1
  urtB (OB2597_15046): Urea ABC transporter, permease component 2
  urtD (OB2597_15051): Urea ABC transporter, ATP-binding component 1
  urtE (OB2597_15056): Urea ABC transporter, ATP-binding component 1
Operon ureD-ureA-ureB-OB2597_07055-ureC-OB2597_07045-ureE-ureF-ureG
  Site: CGCCCGTATTTTGGGCA at -204 (score 4.4)
  ureD (OB2597_07075): Urease accessory protein, UreD
  ureA (OB2597_07070): Urease, gamma subunit (EC 3.5.1.5)
  ureB (OB2597_07060): Urease, beta subunit (EC 3.5.1.5)
  OB2597_07055: Hypothetical protein
  ureC (OB2597_07050): Urease, alpha subunit (EC 3.5.1.5)
  OB2597_07045: Conserved hypothetical protein
  ureE (OB2597_07040): Urease accessory protein, UreE
  ureF (OB2597_07035): Urease accessory protein, UreF
  ureG (OB2597_07030): Urease accessory protein, UreG
Operon glnK-amtB
  Sites: CGCACAAAAATTAATCG at -165 (score 4.4); TGCCCAATAATTGTGCA at -136 (score 5.2)
  glnK (OB2597_10701): Nitrogen regulatory protein P-II
  amtB (OB2597_10696): Ammonium transporter
